KLHL12: innate immunity interactions
Curated in InnateDB. Organism: Homo sapiens.

- CUL3 interacts with KLHL12 (physical association). affinity chromatography technology, PMID 16547521; affinity chromatography technology, PMID 18303015; affinity chromatography technology, PMID 17543862; affinity chromatography technology, PMID 21145461; affinity chromatography technology, PMID 19295130; anti tag coimmunoprecipitation, epithelial cell, embryonic kidney cell line, PMID 21145461
- EZH2 interacts with KLHL12 (physical association). anti bait coimmunoprecipitation, epithelial cell, prostate gland, PMID 24457600; affinity chromatography technology, PMID 24457600
- PEF1 interacts with KLHL12 (physical association). pull down, epithelial cell, embryonic kidney cell line, PMID 16189514